Emerging actionable targets to treat therapy-resistant colorectal cancers
Emerging actionable targets to treat therapy-resistant colorectal cancers. Emanuela Grassilli, et al. Cancer Drug Resist. 2022;5(1):36-63. PMC8992594, F3

Mechanisms of resistance to anti-angiogenic therapy. Hyperproduction of VEGFA is a consequence of the hypoxic status in the center of the tumor which activates HIF1A, a transcription factor that regulates VEGFA transcription. Overproduction of VEGFA can be blocked by monoclonal antibodies (bevacizumab, Beva) or a VEGF-trap (aflibercept, Afli). Alternatively, the signal can be blocked downstream of the dedicated receptor by small kinase inhibitors like regorafenib (Rego), which can also inhibit the TIE2 receptor, thus imposing a double anti-angiogenic blockade. In fact, both receptors are critical in stimulating the proliferation and migration of the endothelial cells, necessary for the formation of new vessels into and around the tumor mass. In particular, TIE2 receptor is regulated by ANGPT1 and 2, the former inducing signals involved in maturation and stabilization of blood vessels, whereas the latter blocks this signaling and triggers remodeling of vascular sprouts. Overproduction of ANGPT2 can drive a parallel neo-angiogenic signaling when VEGR-driven signaling is impeded by Beva-based therapy. In addition, another parallel neo-angiogenic pathway that can act as an escape route to VEGFA blockade is initiated by TGFB binding to a multimeric receptor formed by a TGFB2 dimer in complex with an activin receptor-like kinase 1 (ACVRL1) dimer.

Automatic matches of the figure's words to Homo sapiens gene names (unchecked): ANGPT2, VEGFA, BRAF, TGFBR2, ACVRL1
